Prdx1 Interacts with ASK1 upon Exposure to H2O2 and Independently of a Scaffolding Protein
Prdx1 Interacts with ASK1 upon Exposure to H2O2 and Independently of a Scaffolding Protein. Trung Nghia Vo, et al. Antioxidants (Basel). 2021 Jul;10(7):1060. PMC8300624, F1

ASK1 is redox-regulated by Prdx1 in the presence of H2O2. At basal H2O2 levels, reduced Trx1 binds ASK1 non-covalently at its TBD, shielding reactive cysteines (e.g., Cys250). At increasing H2O2 levels, H2O2 oxidizes Prdx1 and leads to the release of oxidized Trx1 from ASK1, exposing the reactive cysteines. Oxidized Prdx1 then transfers oxidative equivalents to ASK1 (red arrows), wherein ASK1 performs a nucleophilic attack either on the intramolecular disulfide bond of Prdx2, or on the sulfenylated CysP, leading to the formation of ASK1 disulfide-linked multimers, which are required for its kinase activity. Activated ASK1 becomes autophosphorylated, and in turn phosphorylates MAPKK, activating the p38/JNK signaling pathway, which leads to the expression of regulatory genes related with apoptosis, cell cycle regulation, and inflammation. Oxidized Trx1 is reduced via TrxR/NADPH.
